KGD1 (SGD:S000001387)
Organism: Saccharomyces cerevisiae S288C
Type: Gene Ontology causal activity model

Annotated activities:
- KGD1 acts in tricarboxylic acid cycle [author statement supported by traceable reference: PMID 9175438]
- KGD1 acts in 2-oxoglutarate metabolic process [author statement supported by traceable reference: PMID 9175438]
- KGD1 has oxoglutarate dehydrogenase (succinyl-transferring) activity [author statement supported by traceable reference: PMID 9175438]
Other statements:
- KGD1 (located in mitochondrial nucleoid) [direct assay: PMID 15692048]
- KGD1 (located in mitochondrion) [high throughput direct assay: PMID 24769239]
- KGD1 (part of oxoglutarate dehydrogenase complex) [direct assay: PMID 2072900]